Crip2 (MGI:MGI:1915587)
GO-CAM causal activity model. Organism: Mus musculus.

Annotated activities:
- Crip2 acts causally upstream of or within hemopoiesis [PMID 11740862]
- Crip2 acts causally upstream of or within positive regulation of cell population proliferation [PMID 11740862]
- Crip2 has protein binding; input Ptpn13 [PMID 12839623]
Other statements:
- Crip2 (located in cell cortex) [PMID 12839623]